USP22 activation of IRF3 via KPNA2 stabilization (Human)
GO-CAM causal activity model. Organism: Homo sapiens, Vaccinia virus WR.
Gene products: IRF3, KPNA2, TBK1, TRAF3, USP22

Activities:
1. ubiquitin-protein transferase activity, enabled by TRAF3 [PMID 19898473]
   input: TBK1 [PMID 33975961]
   occurs in: mitochondrion [PMID 19898473]
   part of: positive regulation of type I interferon production [PMID 19898473]
   directly positively regulates (+) step 2 (TBK1 protein serine/threonine kinase activity) [PMID 19898473]

2. protein serine/threonine kinase activity, enabled by TBK1 [PMID 29441066]
   input: IRF3 [PMID 29441066]
   occurs in: cytoplasm [PMID 29251827]
   part of: positive regulation of type I interferon production [PMID 29441066]
   provides input for step 4 (KPNA2 nuclear import signal receptor activity) [PMID 29441066]

3. cysteine-type deubiquitinase activity, enabled by USP22 [PMID 32130408]
   input: KPNA2 [PMID 32130408]
   occurs in: cytoplasm [PMID 32130408]
   part of: positive regulation of type I interferon production [PMID 32130408]
   directly positively regulates (+) step 4 (KPNA2 nuclear import signal receptor activity) [PMID 32130408]

4. nuclear import signal receptor activity, enabled by KPNA2 [PMID 32290222]
   input: IRF3 [PMID 32130408]
   occurs in: nuclear membrane [PMID 7635189]
   part of: positive regulation of type I interferon production [PMID 32130408]
   directly positively regulates (+) step 5 (IRF3 DNA-binding transcription factor activity) [PMID 32290222]

5. DNA-binding transcription factor activity, enabled by IRF3 [PMID 8524823]
   occurs in: nucleus [PMID 17079289]
   part of: positive regulation of type I interferon production [PMID 25636800]